MNXR120779: palmitoyl-[glycerolipid] 3-(E)-desaturase

Reaction: 2 a reduced ferredoxin [iron-sulfur] cluster (MNXM169) + 2 H(+) (MNXM1) + O2 (MNXM735438) + 1-(9Z-octadecenoyl)-2-hexadecanoyl-sn-glycero-3-phospho-(1'-sn-glycerol) (MNXM73875) = 2 an oxidized ferredoxin [iron-sulfur] cluster (MNXM178) + 1-oleoyl-2-(3E)-hexadecenoyl-phosphatidylglycerol (MNXM9561) + 2 H2O (WATER)
Mass and charge balanced.
Compounds:
- a reduced ferredoxin [iron-sulfur] cluster (MNXM169; metacycM:Reduced-ferredoxins), Fe2S2*8, charge 1, SMILES [*][*][Fe+2]1([*][*])[S-2][Fe+3]([*][*])([*][*])[S-2]1
- H(+) (MNXM1; mnx:PROTON), H, charge 1, SMILES [H+]
- O2 (MNXM735438; chebi:15379), O2, charge 0, SMILES O=O
- 1-(9Z-octadecenoyl)-2-hexadecanoyl-sn-glycero-3-phospho-(1'-sn-glycerol) (MNXM73875; chebi:72832), C40H76O10P, charge -1, SMILES CCCCCCCC/C=C\CCCCCCCC(=O)OC[C@H](COP(=O)([O-])OC[C@@H](O)CO)OC(=O)CCCCCCCCCCCCCCC
- an oxidized ferredoxin [iron-sulfur] cluster (MNXM178; metacycM:Oxidized-ferredoxins), Fe2S2*8, charge 2, SMILES [*][*][Fe+3]1([*][*])[S-2][Fe+3]([*][*])([*][*])[S-2]1
- 1-oleoyl-2-(3E)-hexadecenoyl-phosphatidylglycerol (MNXM9561; metacycM:CPD-2184), C40H74O10P, charge -1, SMILES CCCCCCCC/C=C\CCCCCCCC(=O)OC[C@H](COP(=O)([O-])OC[C@@H](O)CO)OC(=O)C/C=C/CCCCCCCCCCCC
- H2O (WATER; mnx:WATER), H2O, charge 0, SMILES [H]O[H]
EC numbers: 1.14.19.43 (palmitoyl-[glycerolipid] 3-(E)-desaturase)

The same reaction in each source database:
- MetaCyc RXN-1725: 1-oleoyl-2-palmitoyl-phosphatidylglycerol + dioxygen + 2 a reduced ferredoxin [iron-sulfur] cluster + 2 H+ => 1-oleoyl-2-(3E)-hexadecenoyl-phosphatidylglycerol + 2 H2O + 2 an oxidized ferredoxin [iron-sulfur] cluster
